Pathway figure: Axon viability depends on coordinated endocytic trafficking and signaling
Paper: Rab GTPases as regulators of endocytosis, targets of disease and therapeutic opportunities. JO Agola, et al. Clin Genet. 2011 Oct;80(4):305-318. PMC3187864, F6
Possible Homo sapiens genes, matched automatically to the figure's text: RILP, NGF, KIF3A

Caption: Axon viability depends on coordinated endocytic trafficking and signaling. Nerve growth factor (NGF) binds to the TrkA receptor tyrosine kinase and stimulates phosphorylation and internalization. Endocytosed TrkA is transported from Rab5-positive early endosomes to Rab7-positive late endosomes. In peripheral neurons long distance transport of late endosomes to the cell body is critical for growth factor degradation and proper nuclear signaling to maintain cell viability and differentiation. Transport occurs on microtubules through Rab7, the Rab interacting lysosomal protein (RILP) effector and dynactin minus-end directed motor complex. Return transport to the synapse is mediated by Rab7 in conjunction with a plus-end directed kinesin motor, likely KIF3a. Inset illustrates endosomal membrane protein complexes involved in Rab conversion that allows transfer of cargo along the degradative pathway. Several conserved multimeric protein complexes first identified in yeast are thought to aid in Rab conversion, directed transport and fusion (RETROMER endosome to Golgi; CORVET early to late endosome; HOPS late endosome to lysosome).
